MNXR158349: HMR 0427

Reaction: (4Z,7Z,10Z,13Z,16Z)-docosapentaenoate (MNXM11427) [side 1] + H(+) (MNXM1) [side 2] + ADP (MNXM40333) [side 2] + phosphate (MNXM9) [side 2] = (4Z,7Z,10Z,13Z,16Z)-docosapentaenoate (MNXM11427) [side 2] + ATP (MNXM3) [side 2] + H2O (WATER) [side 2]
Mass and charge balanced. Transport between compartments.

The same reaction in each source database:
- BiGG HMR_0427 (HMR 0427): ADP C10H12N5O10P2 [cytosol] + H+ [cytosol] + Phosphate [cytosol] + Docosa-4,7,10,13,16-pentaenoic acid (n-6) [extracellular] = ATP C10H12N5O13P3 [cytosol] + H2O H2O [cytosol] + Docosa-4,7,10,13,16-pentaenoic acid (n-6) [cytosol]
